Organism: Nitrosococcus oceani (strain ATCC 19707 / BCRC 17464 / JCM 30415 / NCIMB 11848 / C-107)

Sub-pathway: 1-deoxy-D-xylulose 5-phosphate from D-glyceraldehyde 3-phosphate and pyruvate
Step 1 of 1: 1-deoxy-D-xylulose-5-phosphate synthase, gene dxs (Noc_1743), UniProt Q3JAD1, EC 2.2.1.7
  D-glyceraldehyde 3-phosphate + pyruvate + H(+) = 1-deoxy-D-xylulose 5-phosphate + CO2 [RHEA:12605]
  Cofactors: Mg(2+), thiamine diphosphate
  Evidence for the pathway: by sequence model

Pathway: 1-deoxy-D-xylulose 5-phosphate biosynthesis (metabolic intermediate biosynthesis) in Nitrosococcus oceani (strain ATCC 19707 / BCRC 17464 / JCM 30415 / NCIMB 11848 / C-107).
